Regulon: Glycine regulon
Species: Oceanobacillus iheyensis HTE831
Database: RegPrecise 3
Biological process: Glycine metabolism
Effector: Glycine
Regulator family: RF00504
Regulog: Glycine - Bacillales
Regulator type: RNA regulatory element
Size: 3 genes in 1 operons
Method: comparative genomics reconstruction; positions are relative to the first gene's start codon

Regulated operons:
Operon gcvT-gcvP1-gcvP2
  Element: GAAGATTACAAGGGG... at -222 (score 53.5); ATGACGCAACTCTGG... at -135 (score 43.4)
  gcvT (OB1904): Aminomethyltransferase (glycine cleavage system T protein) (EC 2.1.2.10)
  gcvP1 (OB1903): Glycine dehydrogenase [decarboxylating] (glycine cleavage system P1 protein) (EC 1.4.4.2)
  gcvP2 (OB1902): Glycine dehydrogenase [decarboxylating] (glycine cleavage system P2 protein) (EC 1.4.4.2)
